MIBiG BGC0002273: butyrolactone III, butyrolactone I

Organism: Aspergillus terreus NIH2624 (NCBI taxon 341663)
Biosynthetic class: NRPS, Type I
Locus: CH476597.1, positions 104608-145729. Evidence linking the locus to the compound: Knock-out studies
Annotation: completeness unknown, quality questionable.

Compounds
- butyrolactone III
- butyrolactone I: SMILES COC(=O)[C@]1(CC2=CC(CC=C(C)C)=C(O)C=C2)OC(=O)C(OC)=C1C1=CC=C(O)C=C1; bioactivity: antitumor at 50.0 µg/mL; database ids npatlas:NPA032341

Genes, in cluster order
- ATEG_02815 (EAU36089.1; 937 aa, - strand): predicted protein. predicted role: biosynthetic; domain order AMP-binding - PKS_PP - Thioesterase
- ATEG_02816 (EAU36090.1; 254 aa, + strand): predicted protein. predicted role: biosynthetic, additional; domains PCMT
- ATEG_02817 (EAU36091.1; 164 aa, - strand): predicted protein
- ATEG_02818 (EAU36092.1; 428 aa, - strand): predicted protein. predicted role: biosynthetic, additional
- ATEG_02819 (EAU36093.1; 481 aa, - strand): predicted protein. predicted role: biosynthetic, additional; domain order Aminotran_5
- ATEG_02820 (EAU36094.1; 414 aa, + strand): predicted protein. predicted role: biosynthetic, additional; domains p450
- ATEG_02821 (EAU36095.1; 265 aa, + strand): predicted protein. predicted role: biosynthetic, additional; domain order PKS_KR
- ATEG_02822 (EAU36096.1; 312 aa, - strand): predicted protein. predicted role: biosynthetic, additional
- ATEG_02823 (EAU36097.1; 421 aa, - strand): predicted protein. predicted role: biosynthetic; domains dmat
- ATEG_02824 (EAU36098.1; 370 aa, - strand): conserved hypothetical protein. predicted role: biosynthetic, additional
- ATEG_02825 (EAU36099.1; 482 aa, + strand): predicted protein. predicted role: biosynthetic, additional; domains p450
- ATEG_02826 (EAU36100.1; 139 aa, - strand): predicted protein
- ATEG_02827 (EAU36101.1; 293 aa, - strand): predicted protein
- ATEG_02828 (EAU36102.1; 390 aa, - strand): predicted protein. predicted role: biosynthetic, additional; domains p450
- ATEG_02829 (EAU36103.1; 448 aa, - strand): predicted protein. predicted role: biosynthetic, additional
- ATEG_02830 (EAU36104.1; 744 aa, - strand): predicted protein. predicted role: other
- ATEG_02831 (EAU36105.1; 1294 aa, + strand): predicted protein. predicted role: biosynthetic; domain order AMP-binding - PCP - Condensation_DCL
- ATEG_02832 (EAU36106.1; 85 aa, - strand): conserved hypothetical protein
- ATEG_02833 (EAU36107.1; 338 aa, + strand): predicted protein. predicted role: biosynthetic, additional; domain order Aminotran_1_2

Assembly line
Module Unk01 on ATEG_02815 (NRPS type1): adenylation selecting 4-hydroxyphenylpyruvic acid [Structure-based inference [PMID 23841722]]

References: PMID 23841722, doi:10.1021/ol401384v, PMID 9042196